Curated lipid reactions of one Homo sapiens enzyme (SwissLipids):

- Fatty acids <= Fatty acids [RHEA:38881]
- ATP + tetracosanoate + CoA => diphosphate + AMP + tetracosanoyl-CoA [RHEA:33640]
- CoA + ATP + octadecanoate => AMP + octadecanoyl-CoA + diphosphate [RHEA:33616]
- CoA + eicosanoate + ATP => diphosphate + eicosanoyl-CoA + AMP [RHEA:46209]
- CoA + ATP + hexacosanoate => diphosphate + AMP + hexacosanoyl-CoA [RHEA:43749]
- CoA + ATP + cholate => AMP + diphosphate + choloyl-CoA [RHEA:23533]

Together, these records describe SLC27A5 (Long-chain fatty acid transport protein 5, Q9Y2P5), Homo sapiens.